Pathway: chorismate biosynthesis
Organism: Achromobacter sp. (strain LBAA)

Class: Metabolic intermediate biosynthesis

Sub-pathway: chorismate from D-erythrose 4-phosphate and phosphoenolpyruvate
Step 6 of 7: 3-phosphoshikimate 1-carboxyvinyltransferase, gene aroA, UniProt P0A2Y5, EC 2.5.1.19
  3-phosphoshikimate + phosphoenolpyruvate => 5-O-(1-carboxyvinyl)-3-phosphoshikimate + phosphate [RHEA:21256]
  Location: Cytoplasm
  Evidence for the pathway: by sequence model
